EC 4.2.3.19: ent-kaurene synthase (BRENDA) (part 1 of 3)
Reaction: ent-copalyl diphosphate = ent-kaurene + diphosphate
Class: Lyases > Carbon-oxygen lyases > Acting on phosphates
Synonyms: blr2150, class I diTPS ent-kaurene synthase, copalyl diphosphate synthase/ent-kaurene synthase, CPS/KS, ent-copalyl/ent-kaurene synthase, ent-copalyldiphosphate synthase/ent-kaurene synthase, ent-kaurene synthase, ent-kaurene synthase B, ent-kaurene synthetase B, ent-KS, KS, KS1, ks2L, ks3L, KSL1, KSL6, More, PpCPS/KS, PpKS
KEGG pathways: Biosynthesis of secondary metabolites; Diterpenoid biosynthesis
MetaCyc pathways: diterpene phytoalexins precursors biosynthesis; ent -kaurene biosynthesis II; ent-kaurene biosynthesis I; kauralexin biosynthesis; oryzalide A biosynthesis; platensimycin biosynthesis
BRENDA pathways: diterpene phytoalexins precursors biosynthesis

Fall, R.R.; West, C.A. Purification and properties of kaurene synthetase from Fusarium moniliforme (1971), J. Biol. Chem., 246, 6913-6928.
Organisms: Fusarium verticillioides
Natural substrates and products: ent-copalyl diphosphate -> ent-kaurene + diphosphate (involved in biosynthesis of gibberellins)
Substrates and products: copalyl diphosphate -> sandaracopimaradiene + diphosphate; ent-copalyl diphosphate -> ent-kaurene + diphosphate
Metals and ions: Ca2+ (no effect); Co2+ (can partially replace Mg2+); Mg2+ (required, optimum concentration 5 mM); Mn2+ (can partially replace Mg2+); Ni2+ (can partially replace Mg2+)
Activators (+): 2-mercaptoethanol; cysteine; dithiothreitol (stimulates activity in presence of EDTA)
Inhibitors (-): 2-(N,N-dimethyl-N-octylammonium bromide)-p-methan-1-ol (Q-64); copalyl diphosphate (slight substrate inhibition at concentrations above 0.0007 mM); Cu2+; deoxycholate; EDTA; Hg2+; iodacetamide; N,N-dimethylaminoethyl 2,2-diphenylphenylether (SKF 3301A); N-ethylmaleimide; p-hydroxymercuribenzoate; Phosphone D; Phosphone S; sulfhydryl groups
KM: 0.001 mM for copalyl diphosphate
Specific activity: 0.123 µmol/min/mg (purified enzyme)
Molecular weight: 430000 Da (sucrose density gradient centrifugation, crude enzyme); 450000 Da (sucrose density gradient centrifugation, purified enzyme); 490000 Da (gel filtration)
pH optimum: 6.9 (TES or HEPES buffer); 7.5 (phosphate buffer)
Stability: sensitive on freezing and thawing
Storage: -20°C, 25% glycerol, several months, no loss of activity for purified enzyme
Purification: partial, copurified with ent-kaurene synthase A (EC 5.5.1.13) activity
Names used: part of bifunctional enzyme catalyzing the two step reaction from trans-geranylgeranyl-diphosphate to ent-kaurene, first step is catalyzed by EC 5.5.1.13 (ent-kaurene synthase A)

Yamaguchi, S.; Saito, T.; Abe, H.; Yamane, H.; Murofushi, N.; Kamiya, Y. Molecular cloning and characterization of a cDNA encoding the gibberellin biosynthetic enzyme ent-kaurene synthase B from pumpkin (Cucurbita maxima L.) (1996), Plant J., 10, 203-213.
Organisms: Cucurbita maxima
Natural substrates and products: ent-copalyl diphosphate -> ent-kaurene + diphosphate (involved in biosynthesis of gibberellins)
Substrates and products: ent-copalyl diphosphate -> ent-kaurene + diphosphate
Localisation: plastid
Source tissue: seed
Molecular weight: 81000 Da (SDS-PAGE, native enzyme); 89000 Da (molecular weight of native enzyme predicted from DNA sequence); 130000 Da (SDS-PAGE, cloned fusion protein); 131000 Da (molecular weight of cloned fusion protein predicted from DNA sequence)
Cloning: expressed in Escherichia coli as fusion protein with maltose-binding protein, enzyme exclusively shows EC 4.2.3.19 activity
Purification: cloned enzyme from E. coli and native enzyme from endosperm
Names used: part of bifunctional enzyme catalyzing the two step reaction from trans-geranylgeranyl-diphosphate to ent-kaurene, first step is catalyzed by EC 5.5.1.13 (ent-kaurene synthase A)

Kawaide, H.; Imai, R.; Sassa, T.; Kamiya, Y. ent-Kaurene synthetase from the fungus Phaeosphaeria sp. L487. cDNA isolation, characterization, and bacterial expression of a bifunctional diterpene cyclase in fungal gibberellin biosynthesis (1997), J. Biol. Chem., 272, 21706-21712.
Organisms: Phaeosphaeria sp., Phaeosphaeria sp. L487
Protein: O13284 [Phaeosphaeria sp., Phaeosphaeria sp. L487]
Natural substrates and products: ent-copalyl diphosphate -> ent-kaurene + diphosphate (involved in biosynthesis of gibberellins) [Phaeosphaeria sp., Phaeosphaeria sp. L487]
Substrates and products: ent-copalyl diphosphate -> ent-kaurene + diphosphate [Phaeosphaeria sp., Phaeosphaeria sp. L487]
Metals and ions: Mg2+ (required) [Phaeosphaeria sp.]
Inhibitors (-): 2'-isopropyl-4'(trimethylammonium chloride)-5'-methylphenyl piperidine-1-carboxylate (Amo-1618) [Phaeosphaeria sp.]; EDTA [Phaeosphaeria sp.]
Molecular weight: 132000 Da (SDS-PAGE, cloned fusion protein) [Phaeosphaeria sp.]
Cloning: expressed in Escherichia coli JM109 as glutathione-S-transferase fusion protein, enzyme shows EC 4.2.3.19 and EC 5.5.1.13 activity [Phaeosphaeria sp.]
Names used: part of bifunctional enzyme catalyzing the two step reaction from trans-geranylgeranyl-diphosphate to ent-kaurene, first step is catalyzed by EC 5.5.1.13 (ent-kaurene synthase A) [Phaeosphaeria sp.]

Toyomasu, T.; Kawaide, H.; Ishizaki, A.; Shinoda, S.; Otsuka, M.; Mitsuhashi, W.; Sassa, T. Cloning of a full-length cDNA encoding ent-kaurene synthase from Gibberella fujikuroi: functional analysis of a bifunctional diterpene cyclase (2000), Biosci. Biotechnol. Biochem., 64, 660-664.
Organisms: Fusarium fujikuroi
Protein: cps (Q9UVY5)
Natural substrates and products: ent-copalyl diphosphate -> ent-kaurene + diphosphate (involved in biosynthesis of gibberellins)
Substrates and products: ent-copalyl diphosphate -> ent-kaurene + diphosphate
Subunits: tetramer (4 * 107000)
Molecular weight: 107000 Da (predicted from cDNA sequence)
Cloning: expressed in Escherichia coli JM109, enzyme shows EC 4.2.3.19 and EC 5.5.1.13 activity
Names used: part of bifunctional enzyme catalyzing the two step reaction from trans-geranylgeranyl-diphosphate to ent-kaurene, first step is catalyzed by EC 5.5.1.13 (ent-kaurene synthase A)

Frost, R.G.; West, C.A. Properties of kaurene synthetase from Marah macrocarpus (1977), Plant Physiol., 59, 22-29.
Organisms: Marah macrocarpa
Natural substrates and products: ent-copalyl diphosphate -> ent-kaurene + diphosphate (involved in biosynthesis of gibberellins)
Substrates and products: copalyl diphosphate -> sandaracopimaradiene + diphosphate; ent-copalyl diphosphate -> ent-kaurene + diphosphate
Metals and ions: Ca2+ (no effect); Co2+ (can partially replace Mg2+); Mg2+; Mn2+ (can partially replace Mg2+); Ni2+ (very low activity)
Activators (+): dithiothreitol (0.001-10 mM, eliminated in presence of 0.1 mM EDTA)
Inhibitors (-): 2'-isopropyl-4'(trimethylammonium chloride)-5'-methylphenyl piperidine-1-carboxylate (Amo-1618; strong inhibition of EC 5.5.1.13 activity, very weak inhibition of EC 4.2.3.19 activity); 2-(N,N-dimethyl-N-octylammonium bromide)-p-methan-1-ol (strong inhibition of EC 5.5.1.13 activity, very weak inhibition of EC 4.2.3.19 activity); copalyl diphosphate (substrate inhibition above 0.0002 mM, might be an effect of contaminants in substrate preparations); EDTA; N,N-dimethylaminoethyl 2,2-diphenylphenylether (strong inhibition of EC 5.5.1.13 activity, very weak inhibition of EC 4.2.3.19 activity); N-ethylmaleimide; p-hydroxymercuribenzoate; Phosphone D (strong inhibition of EC 5.5.1.13 activity, very weak inhibition of EC 4.2.3.19 activity); Phosphone S (strong inhibition of EC 5.5.1.13 activity, very weak inhibition of EC 4.2.3.19 activity)
KM: 0.0006 mM for copalyl diphosphate
Specific activity: 0.005 µmol/min/mg (partially purified enzyme)
Source tissue: seed
Molecular weight: 45000 Da (gel filtration, molecular weight less than 45000 Da)
pH optimum: 6.2-7.2 (TES buffer); 6.9 (imidazole buffer); 7.2-8.2 (Tris buffer)
Purification: partial
Names used: part of bifunctional enzyme catalyzing the two step reaction from trans-geranylgeranyl-diphosphate to ent-kaurene, first step is catalyzed by EC 5.5.1.13 (ent-kaurene synthase A)

Duncan, J.D.; West, C.A. Properties of kaurene synthetase from Marah macrocarpus endosperm: evidence for the participation of separate but interacting enzymes (1981), Plant Physiol., 68, 1128-1134.
Organisms: Marah macrocarpa
Natural substrates and products: ent-copalyl diphosphate -> ent-kaurene + diphosphate (involved in biosynthesis of gibberellins)
Substrates and products: ent-copalyl diphosphate -> ent-kaurene + diphosphate
Source tissue: seed
Molecular weight: 81000 Da (sucrose density gradient centrifugation); 83000 Da (gel filtration)
Purification: partial
Names used: part of bifunctional enzyme catalyzing the two step reaction from trans-geranylgeranyl-diphosphate to ent-kaurene, first step is catalyzed by EC 5.5.1.13 (ent-kaurene synthase A)

Shen-Miller, J.; West, C.A. Kaurene synthetase activity in Helianthus annuus. Increases in enzyme activity after storage of seedlings in liquid nitrogen (1984), Plant Physiol., 74, 439-441.
Organisms: Helianthus annuus, Marah macrocarpa
Natural substrates and products: ent-copalyl diphosphate -> ent-kaurene + diphosphate (involved in biosynthesis of gibberellins) [Helianthus annuus, Marah macrocarpa]
Substrates and products: ent-copalyl diphosphate -> ent-kaurene + diphosphate [Helianthus annuus, Marah macrocarpa]
Source tissue: seedling (no activity in fresh crude extracts from seedlings for ent-kaurene formation from geranyl-geranyl diphosphate, activity detected after some days of storage in liquid nitrogen, little effect of liquid nitrogen storage on EC 4.2.3.19 activity) [Helianthus annuus]
Stability: no activity in fresh crude extracts from seedlings for ent-kaurene formation from geranyl-geranyl diphosphate, activity detected after some days of storage in liquid nitrogen, little effect of liquid nitrogen storage on EC 4.2.3.19 activity [Helianthus annuus]
Storage: -180°C, no activity in fresh crude extracts from seedlings for ent-kaurene formation from geranyl-geranyl diphosphate, activity detected after some days of storage in liquid nitrogen, little effect of liquid nitrogen storage on EC 4.2.3.19 activity [Helianthus annuus]
Names used: part of bifunctional enzyme catalyzing the two step reaction from trans-geranylgeranyl-diphosphate to ent-kaurene, first step is catalyzed by EC 5.5.1.13 (ent-kaurene synthase A) [Helianthus annuus, Marah macrocarpa]

Shen-Miller, J.; West, C.A. Distribution and ent-kaurene synthetase in Helianthus annuus and Marah macrocarpus (1985), Phytochemistry, 24, 461-464.
Organisms: Helianthus annuus, Marah macrocarpa
Natural substrates and products: ent-copalyl diphosphate -> ent-kaurene + diphosphate (involved in biosynthesis of gibberellins) [Helianthus annuus, Marah macrocarpa]
Substrates and products: ent-copalyl diphosphate -> ent-kaurene + diphosphate [Helianthus annuus, Marah macrocarpa]
Source tissue: root (perennial: very low activity) [Helianthus annuus, Marah macrocarpa]; seed [Marah macrocarpa]; seedling (cotyledons contain over 90% of activity) [Helianthus annuus]
Names used: part of bifunctional enzyme catalyzing the two step reaction from trans-geranylgeranyl-diphosphate to ent-kaurene, first step is catalyzed by EC 5.5.1.13 (ent-kaurene synthase A) [Helianthus annuus, Marah macrocarpa]

Aach, H.; Boese, G.; Graebe, J.E. ent-Kaurene biosynthesis in a cell-free system from wheat (Triticum aestivum L.) seedlings and the localization of ent-kaurene synthetase in plastids of three species (1995), Planta, 197, 333-342.
Organisms: Cucurbita maxima, Pisum sativum, Triticum aestivum
Natural substrates and products: ent-copalyl diphosphate -> ent-kaurene + diphosphate (involved in biosynthesis of gibberellins) [Triticum aestivum, Cucurbita maxima]; ent-copalyl diphosphate -> ent-kaurene + diphosphate (involved in biosynthesis of gibberellins; product: additionally an unidentified acid labile compound is formed that is not found in products from pea and pumpkin) [Pisum sativum]
Substrates and products: ent-copalyl diphosphate -> ent-kaurene + diphosphate [Triticum aestivum, Cucurbita maxima]; ent-copalyl diphosphate -> ent-kaurene + diphosphate (product: additionally an unidentified acid labile compound is formed that is not found in products from pea and pumpkin) [Pisum sativum]
Localisation: plastid [Pisum sativum, Cucurbita maxima]; plastid (probably in stroma, no activity in leaf chloroplasts) [Triticum aestivum]
Source tissue: seedling (shoots of seedlings) [Triticum aestivum]
Names used: part of bifunctional enzyme catalyzing the two step reaction from trans-geranylgeranyl-diphosphate to ent-kaurene, first step is catalyzed by EC 5.5.1.13 (ent-kaurene synthase A) [Triticum aestivum, Pisum sativum, Cucurbita maxima]

Saito, T.; Abe, H.; Yamane, H.; Sakurai, A.; Murofushi, N.; Takio, K.; Takahashi, N.; Kamiya, Y. Purification and properties of ent-kaurene synthase B from immature seeds of pumpkin (1995), Plant Physiol., 109, 1239-1245.
Organisms: Cucurbita maxima
Natural substrates and products: ent-copalyl diphosphate -> ent-kaurene + diphosphate (involved in biosynthesis of gibberellins)
Substrates and products: copalyl diphosphate -> sandaracopimaradiene + diphosphate; ent-copalyl diphosphate -> ent-kaurene + diphosphate
Metals and ions: Co2+ (can partially replace Mg2+); Mg2+ (required); Mn2+ (can partially replace Mg2+)
Inhibitors (-): Ba2+; Ca2+; Cu2+
KM: 0.0004 mM for copalyl diphosphate
Specific activity: 0.01 µmol/min/mg (purified enzyme)
Source tissue: seed
Molecular weight: 81000 Da (SDS-PAGE, purified enzyme); 90000 Da (gel filtration)
pH optimum: 6.8-7.5
Purification: separation of activities A and B achieved by hydrophobic interaction chromatography
Names used: part of bifunctional enzyme catalyzing the two step reaction from trans-geranylgeranyl-diphosphate to ent-kaurene, first step is catalyzed by EC 5.5.1.13 (ent-kaurene synthase A)

Saito, T.; Yamane, H.; Sakurai, A.; Murofushi, N.; Takahashi, N.; Kamiya, Y. Inhibition of ent-kaurene synthase by quaternary ammonium growth retardants (1996), Biosci. Biotechnol. Biochem., 60, 1040-1042.
Organisms: Cucurbita maxima, Fusarium fujikuroi
Natural substrates and products: ent-copalyl diphosphate -> ent-kaurene + diphosphate (involved in biosynthesis of gibberellins) [Cucurbita maxima, Fusarium fujikuroi]
Substrates and products: ent-copalyl diphosphate -> ent-kaurene + diphosphate [Cucurbita maxima, Fusarium fujikuroi]
Inhibitors (-): wide variety of quaternary ammonium compounds with structural similarities to geranylgeranyl diphosphate tested for inhibition, substances shows significant effects on AB activity, but low effects on B activity [Fusarium fujikuroi]
Names used: part of bifunctional enzyme catalyzing the two step reaction from trans-geranylgeranyl-diphosphate to ent-kaurene, first step is catalyzed by EC 5.5.1.13 (ent-kaurene synthase A) [Cucurbita maxima, Fusarium fujikuroi]

Aach, H.; Bode, H.; Robinson, D.G.; Graebe, J.E. ent-Kaurene synthase is located in proplastids of meristematic shoot tissues (1997), Planta, 202, 211-219.
Organisms: Pisum sativum, Triticum aestivum
Natural substrates and products: ent-copalyl diphosphate -> ent-kaurene + diphosphate (involved in biosynthesis of gibberellins) [Triticum aestivum, Pisum sativum]
Substrates and products: ent-copalyl diphosphate -> ent-kaurene + diphosphate [Triticum aestivum, Pisum sativum]
Localisation: chloroplast (low activity) [Pisum sativum]; plastid [Pisum sativum]; plastid (stroma) [Triticum aestivum]
Source tissue: no activity in internodes and leaves [Triticum aestivum]; node [Triticum aestivum]; root (perennial: very low activity) [Triticum aestivum]; scutellum (highest activity 3 days after imbibition) [Triticum aestivum]; shoot base (highest activity 4 days after imbibition) [Triticum aestivum]
Names used: part of bifunctional enzyme catalyzing the two step reaction from trans-geranylgeranyl-diphosphate to ent-kaurene, first step is catalyzed by EC 5.5.1.13 (ent-kaurene synthase A) [Triticum aestivum, Pisum sativum]

Kawaide, H.; Sassa, T.; Kamiya, Y. Functional analysis of the two interacting cyclase domains in ent-kaurene synthase from the fungus Phaeosphaeria sp. L487 and a comparison with cyclases from higher plants (2000), J. Biol. Chem., 275, 2276-2280.
Organisms: Phaeosphaeria sp., Phaeosphaeria sp. L487
Protein: O13284 [Phaeosphaeria sp., Phaeosphaeria sp. L487]
Natural substrates and products: ent-copalyl diphosphate -> ent-kaurene + diphosphate (involved in biosynthesis of gibberellins) [Phaeosphaeria sp.]
Substrates and products: ent-copalyl diphosphate -> ent-kaurene + diphosphate [Phaeosphaeria sp.]
Variants: D132A (low activity) [Phaeosphaeria sp.]; D320A (low activity) [Phaeosphaeria sp.]; D656A (no activity) [Phaeosphaeria sp.]; several N- and C-terminal truncated enzymes produced, all found to be inactive [Phaeosphaeria sp.]
Cloning: in Escherichia coli as glutathione-S-transferase fusion protein [Phaeosphaeria sp.]
Purification: from E. coli [Phaeosphaeria sp.]
Names used: part of bifunctional enzyme catalyzing the two step reaction from trans-geranylgeranyl-diphosphate to ent-kaurene, first step is catalyzed by EC 5.5.1.13 (ent-kaurene synthase A) [Phaeosphaeria sp.]

Sakamoto, T.; Miura, K.; Itoh, H.; Tatsumi, T.; Ueguchi-Tanaka, M.; Ishiyama, K.; Kobayashi, M.; Agrawal, G.K.; Takeda, S.; Abe, K.; Miyao, A.; Hirochika, H.; Kitano, H.; Ashikari, M.; Matsuoka, M. An overview of gibberellin metabolism enzyme genes and their related mutants in rice (2004), Plant Physiol., 134, 1642-1653.
Organisms: Oryza sativa
Protein: multiple ent-kaurene synthase-like, KS-like, genes KS1-9
Natural substrates and products: ent-copalyl diphosphate -> ent-kaurene + diphosphate (the enzyme is involved in gibberellin metabolism and biosynthesis of diterpene phytoalexins, overview)
Substrates and products: ent-copalyl diphosphate -> ent-kaurene + diphosphate
Activators (+): expression of KS4, KS7, and KS8 is induced by elicitor treatment
Localisation: plastid
Source tissue: seedling
Variants: construction of transgenic rice mutants expressing mutated KS-like genes, the mutant plants show reduced enzyme activity, phenotype analysis and effects on gibberellin metabolism, overview
Cloning: DNA and amino acid sequence determination of genes KS1-9, chromosomal localizations, gene KS9 is a pseudogene, phylogenetic analysis, overview
Names used: KS

Fleet, C.M.; Yamaguchi, S.; Hanada, A.; Kawaide, H.; David, C.J.; Kamiya, Y.; Sun, T.P. Overexpression of AtCPS and AtKS in Arabidopsis confers increased ent-kaurene production but no increase in bioactive gibberellins (2003), Plant Physiol., 132, 830-839.
Organisms: Arabidopsis thaliana
Natural substrates and products: ent-copalyl diphosphate -> ent-kaurene + diphosphate (second step in plant hormone gibberellin biosynthesis, regulation of the gibberellin biosynthesis, the KS is not rate-determining, overview)
Substrates and products: ent-copalyl diphosphate -> ent-kaurene + diphosphate
Specific activity: activity in wild-type and trabsgenic KS-overexpressing plants
Variants: construction of transgenic Arabidopsis thaliana plants, using the Agrobacterium tumefaciens infection system, overexpressing KS leads to increased ent-kaurene production but not to an increase in bioactive gibberellins, no altered morphology or phenotype compared to wild-type plants
Cloning: overexpression of CPS and KS in transgenic Arabidopsis thaliana plants, expression in Escherichia coli
Names used: KS

Hayashi, K.; Kawaide, H.; Notomi, M.; Sakigi, Y.; Matsuo, A.; Nozaki, H. Identification and functional analysis of bifunctional ent-kaurene synthase from the moss Physcomitrella patens (2006), FEBS Lett., 580, 6175-6181.
Organisms: Physcomitrium patens
Protein: CPS/KS (A5A8G0)
Natural substrates and products: ent-copalyl diphosphate -> ent-kaurene + diphosphate
Substrates and products: geranylgeranyl diphosphate -> ent-kaurene + diphosphate (PpCPS-KS directly synthesizes the ent-kaurene skeleton from GGDP)
Variants: D635A/D636A (mutation of the DDYFD motif in the kaurene synthase domain)
Molecular weight: 106000 Da (copalyl diphosphate synthase-kaurene synthase fusion protein, determined by SDS-PAGE and Western blot analysis)
Cloning: into the pTD1 vector as a fusion of copalyl diphosphate synthase and ent-kaurene synthase for in vitro expression
Names used: ent-kaurene synthase; KS; PpCPS/KS (bifunctional cyclase with copalyl disphosphatase and kaurene synthase activity); PpKS

Roy, A.; Roberts, F.G.; Wilderman, P.R.; Zhou, K.; Peters, R.J.; Coates, R.M. 16-Aza-ent-beyerane and 16-Aza-ent-trachylobane: potent mechanism-based inhibitors of recombinant ent-kaurene synthase from Arabidopsis thaliana (2007), J. Am. Chem. Soc., 129, 12453-12460.
Organisms: Arabidopsis thaliana
Protein: GA2 (Q9SAK2) (chloroplast precursor)
Natural substrates and products: ent-copalyl diphosphate -> ent-kaurene + diphosphate
Metals and ions: Mg2+
Inhibitors (-): 16-aza-ent-beyerane; 16-aza-ent-trachylobane; ent-beyeran-16-yl diphosphate
IC50: 0.000004 mM for 16-aza-ent-beyerane (in the presence of diphosphate); 0.00002 mM for 16-aza-ent-trachylobane (in the presence of diphosphate); 0.0001 mM for 16-aza-ent-beyerane (in the absence of diphosphate); 0.001 mM for 16-aza-ent-trachylobane (in the absence of diphosphate); 0.01 mM for ent-beyeran-16-yl diphosphate (in the absence of diphosphate)
KM: 0.0003 mM for [15-3H]ent-copalyl diphosphate (pseudo-binding constant for [15-3H]ent-copalyl diphosphate with GST-recombinant kaurene synthase)
pH optimum: 7.2 (activity assay)
Temperature optimum: 23 °C (activity assay at room temperature)
Cloning: as a GST-fusion protein for expression in Escherichia coli
Purification: purified by affinity chromatography
Names used: ent-kaurene synthase

Boemke, C.; Rojas, M.C.; Gong, F.; Hedden, P.; Tudzynski, B. Isolation and characterization of the gibberellin biosynthetic gene cluster in Sphaceloma manihoticola (2008), Appl. Environ. Microbiol., 74, 5325-5339.
Organisms: Sphaceloma manihoticola, Sphaceloma manihoticola Lu949
Protein: cps/ks (B5DBY7) [Sphaceloma manihoticola, Sphaceloma manihoticola Lu949]
Substrates and products: CPS/KS catalyzes the two-step cyclization of geranylgeranyl diphosphate to ent-kaurene via ent-copalyl diphosphate [Sphaceloma manihoticola, Sphaceloma manihoticola Lu949]
Cloning: expressed in Escherichia coli strain Top10F- [Sphaceloma manihoticola]
Names used: CPS/KS (bifunctional enzyme) [Sphaceloma manihoticola]; ent-copalyl/ent-kaurene synthase [Sphaceloma manihoticola]

Hayashi, Y.; Toyomasu, T.; Hirose, Y.; Onodera, Y.; Mitsuhashi, W.; Yamane, H.; Sassa, T.; Dairi, T. Comparison of the enzymatic properties of ent-copalyl diphosphate-synthases in the biosynthesis of phytoalexins and gibberellins in rice (2008), Biosci. Biotechnol. Biochem., 72, 523-530.
Organisms: Oryza sativa
Substrates and products: ent-copalyl diphosphate -> ent-kaurene + diphosphate
Names used: KS1

Morrone, D.; Chambers, J.; Lowry, L.; Kim, G.; Anterola, A.; Bender, K.; Peters, R.J. Gibberellin biosynthesis in bacteria: separate ent-copalyl diphosphate and ent-kaurene synthases in Bradyrhizobium japonicum (2009), FEBS Lett., 583, 475-480.
Organisms: Bradyrhizobium japonicum, Bradyrhizobium japonicum USDA 110
Protein: strain USDA110 [Bradyrhizobium japonicum, Bradyrhizobium japonicum USDA 110]
Substrates and products: ent-copalyl diphosphate -> ent-kaurene + diphosphate [Bradyrhizobium japonicum, Bradyrhizobium japonicum USDA 110]
Cloning: expressed in Escherichia coli strain C41 [Bradyrhizobium japonicum]
Names used: blr2150 [Bradyrhizobium japonicum]

Hayashi, K.I.; Horie, K.; Hiwatashi, Y.; Kawaide, H.; Yamaguchi, S.; Hanada, A.; Nakashima, T.; Nakajima, M.; Mander, L.N.; Yamane, H.; Hasebe, M.; Nozaki, H. Endogenous diterpenes derived from ent-kaurene, a common gibberellin precursor, regulate protonema differentiation of the moss Physcomitrella patens (2010), Plant Physiol., 153, 1085-1097.
Organisms: Physcomitrium patens, Picea glauca, Picea sitchensis
Protein: Physcomitrella patens subsp. patens [Physcomitrium patens]; KS (D2X8G1) (white spruce) [Picea glauca]; KS (D2X8G3) (Sitka spruce) [Picea sitchensis]
Substrates and products: ent-copalyl diphosphate -> ent-kaurene + diphosphate [Physcomitrium patens, Picea sitchensis, Picea glauca]
Inhibitors (-): AMO-1618 [Physcomitrium patens, Picea glauca, Picea sitchensis]
Function: malfunction (CPS/KS disruption mutant lines have defect in protonemal development. The differentiation of chloronemata to caulonemata is suppressed in the CPS/KS knockout mutants) [Picea sitchensis, Picea glauca]; malfunction (CPS/KS disruption mutant lines have defect in protonemal development. The differentiation of chloronemata to caulonemata iss suppressed in the CPS/KS knockout mutants) [Physcomitrium patens]
Source tissue: bud [Picea sitchensis, Picea glauca]; shoot [Picea sitchensis, Picea glauca]
Cloning: expressed in Escherichia coli C41 cells [Picea sitchensis, Picea glauca]
Purification: HisTrap nickel-affinity column chromatography [Picea sitchensis, Picea glauca]
Names used: CPS/KS [Physcomitrium patens]; ent-KS [Picea sitchensis, Picea glauca]

Anterola, A.; Shanle, E.; Mansouri, K.; Schuette, S.; Renzaglia, K. Gibberellin precursor is involved in spore germination in the moss Physcomitrella patens (2009), Planta, 229, 1003-1007.
Organisms: Physcomitrium patens
Substrates and products: ent-copalyl diphosphate -> ent-kaurene + diphosphate
Inhibitors (-): AMO-1618 (i.e. trimethyl-[2-methyl-(4-piperidine-1-carbonyloxy)-5-propan-2-ylphenyl]azonium chloride)
Source tissue: gametophyte
Cloning: expressed in Escherichia coli BL21(DE3) cells
Names used: copalyl diphosphate synthase/ent-kaurene synthase (bifunctional enzyme)

Pugliesi, C.; Fambrini, M.; Salvini, M. Molecular cloning and expression profile analysis of three sunflower (Helianthus annuus) diterpene synthase genes (2011), Biochem. Genet., 49, 46-62.
Organisms: Helianthus annuus
Protein: ks2L (D4IIJ0), ks3L (D4IIJ1) (ks2L (D4IIJ0): gene name ks2L; ks3L (D4IIJ1): gene name ks3L)
Expression: expression of isoform ks2L is lower than isoform ks3L
Localisation: chloroplast (based on the predicted presence of the N-terminal chloroplast transit pepitde)
Source tissue: cotyledon; embryo (during embryo development, mRNA levels of KS3L peak at an early stage of zygotic embryogenesis); leaf (young leaf blade); meristem (inflorescence meristem); KS2L mRNA is undetected in any stage of sunflower embryos; shoot (vegetative shoot); stem (internodal stem)
Subunits: x * 87993, calculated; x * 88015, calculated
Molecular weight: 87993 Da (x * 87993, calculated); 88015 Da (x * 88015, calculated)
Names used: ks2L; ks3L

Kawaide, H.; Hayashi, K.; Kawanabe, R.; Sakigi, Y.; Matsuo, A.; Natsume, M.; Nozaki, H. Identification of the single amino acid involved in quenching the ent-kauranyl cation by a water molecule in ent-kaurene synthase of Physcomitrella patens (2011), FEBS J., 278, 123-133.
Organisms: Liochlaena subulata, Physcomitrium patens
Protein: bifunctional ent-copalyl diphosphate synthase EC 5.5.1.13, and ent-kaurene synthase, EC 4.2.3.19 [Liochlaena subulata]; CPS/KS (A5A8G0) (bifunctional ent-copalyl diphosphate synthase EC 5.5.1.13, and ent-kaurene synthase, EC 4.2.3.19) [Physcomitrium patens]
Reaction and mechanism: ent-copalyl diphosphate = ent-kaurene + diphosphate (the determination of the final products of CPS/KSs in bryophytes depends on the sequence and structure of the C-terminal regions of CPS/KSs. Thus, the type A cyclization reaction of both PpCPS/KS and JsCPS /KS occurs near the C-terminal region of the polypeptides) [Liochlaena subulata]; ent-copalyl diphosphate = ent-kaurene + diphosphate (the hydrophobicity and size of the side chain residue at the bifunctional CPS/KS amino acid 710 is responsible for quenching the ent-kauranyl cation by the addition of a water molecule. The determination of the final products of CPS/KSs in bryophytes depends on the sequence and structure of the C-terminal regions of CPS/KSs. Thus, the type A cyclization reaction of both PpCPS/KS and JsCPS /KS occurs near the C-terminal region of the polypeptides) [Physcomitrium patens]
Substrates and products: ent-copalyl diphosphate -> ent-kaurene + diphosphate (product: the bifunctional ent-kaurene synthase produces both entkaurene and 16alpha-hydroxy-ent-kaurane from geranylgeranyl diphosphate via ent-copalyl diphosphate) [Physcomitrium patens, Liochlaena subulata]; ent-copalyl diphosphate + H2O -> 16alpha-hydroxy-ent-kaurane + diphosphate (product: the bifunctional ent-kaurene synthase produces both entkaurene and 16alpha-hydroxy-ent-kaurane from geranylgeranyl diphosphate via ent-copalyl diphosphate) [Physcomitrium patens, Liochlaena subulata]
Variants: A710C (no change in reaction product profile compared to wild-type) [Physcomitrium patens]; A710F (mutant converts geranylgeranyl diphosphate to ent-kaurene as the sole product) [Physcomitrium patens]; A710G (no change in reaction product profile compared to wild-type) [Physcomitrium patens]; A710M (mutant converted geranylgeranyl diphosphate to ent-kaurene as the sole product) [Physcomitrium patens]; A710N (no change in reaction product profile compared to wild-type) [Physcomitrium patens]; A710S (no change in reaction product profile compared to wild-type) [Physcomitrium patens]; construction of chimeric proteins of Physcomitrella patens PpCPS/KS with Jungermannia subulata, the chimeric cyclases Pp131-566 /Js574-886 and Pp131-504 /Js512-886 and produce only ent-kaurene. Chimeric cyclases, Pp131-622 /Js630-886 and Pp131-714 /Js722-886, lose all enzymic activity [Physcomitrium patens]; construction of chimeric proteins of Physcomitrella patens PpCPS/KS with Jungermannia subulata, the chimeric cyclases Pp131-566 /Js574-86 and Pp131-504 /Js512-886 and produce only ent-kaurene. Chimeric cyclases, Pp131-622 /Js630-886 and Pp131-714 /Js722-886, lose all enzymic activity [Liochlaena subulata]
Names used: CPS/KS [Physcomitrium patens, Liochlaena subulata]

Albermann, S.; Linnemannstoens, P.; Tudzynski, B. Strategies for strain improvement in Fusarium fujikuroi: overexpression and localization of key enzymes of the isoprenoid pathway and their impact on gibberellin biosynthesis (2013), Appl. Microbiol. Biotechnol., 97, 2979-2995.
Organisms: Fusarium fujikuroi
Natural substrates and products: ent-copalyl diphosphate -> ent-kaurene + diphosphate
Function: physiological function (enzyme overexpression results in elevated gibberellic acid production)
Localisation: cytosol
Source tissue: mycelium
Names used: CPS/KS; ent-copalyldiphosphate synthase/ent-kaurene synthase

Shimane, M.; Ueno, Y.; Morisaki, K.; Oogami, S.; Natsume, M.; Hayashi, K.I.; Nozaki, H.; Kawaide, H. Molecular evolution of the substrate specificity of ent-kaurene synthases to adapt to gibberellin biosynthesis in land plants (2014), Biochem. J., 462, 539-546.
Organisms: Selaginella moellendorffii
Protein: A0A077JGG8
Natural substrates and products: copalyl diphosphate -> sandaracopimaradiene + diphosphate; ent-copalyl diphosphate -> ent-kaurene + diphosphate; the enzyme prefers normal and syn-copalyl diphosphate over ent-copalyl diphosphate; syn-copalyl diphosphate -> ?
Cloning: expressed in Escherichia coli M15(DE3) cells
Purification: Ni-NTA column chromatography
Names used: CPS/KS; ent-kaurene synthase